biotin:apo-[propionyl-CoA:carbon-dioxide ligase (ADP-forming)]
KEGG reaction R04582

[Equation]
ATP + Biotin + Apo-[propionyl-CoA:carbon-dioxide ligase (ADP-forming)] <=> AMP + Diphosphate + [Propionyl-CoA:carbon-dioxide ligase (ADP-forming)]

[Compounds]
* ATP (C00002, C10H16N5O13P3)
* Diphosphate (C00013, H4P2O7)
* AMP (C00020, C10H14N5O7P)
* Biotin (C00120, C10H16N2O3S)
* [Propionyl-CoA:carbon-dioxide ligase (ADP-forming)] (C04727, C17H27N5O4SR2)
* Apo-[propionyl-CoA:carbon-dioxide ligase (ADP-forming)] (C04763, C7H13N3O2R2)

[Substrate-product pairs]
* Biotin / [Propionyl-CoA:carbon-dioxide ligase (ADP-forming)] (RC00090)
* [Propionyl-CoA:carbon-dioxide ligase (ADP-forming)] / Apo-[propionyl-CoA:carbon-dioxide ligase (ADP-forming)] (RC00096)

[Enzymes]
* biotin---[propionyl-CoA-carboxylase (ATP-hydrolysing)] ligase (EC 6.3.4.10)

[Comment]
* two-step reaction (see R01074+R05145)
* R05145 and R01074 are general reactions

[Cross-references]
* RHEA: 11207
